Caption: (A) Overview of mevalonate pathway and downstream metabolites. Enzyme names are in Italics. Dotted arrows represent multi-enzyme processes. (B) Reactions carried out by hFPPS.
Paper: Crystallographic and thermodynamic characterization of phenylaminopyridine bisphosphonates binding to human farnesyl pyrophosphate synthase. Jaeok Park, et al. PLoS One. 2017;12(10):e0186447. PMC5643135, F1
Pathway figure: Crystallographic and thermodynamic characterization of phenylaminopyridine bisphosphonates binding to human farnesyl pyrophosphate synthase
